Allopurinol
Gallus gallus, Comparative Toxicogenomics Database, MeSH D000493

Interactions in context:
- Allopurinol inhibits the reaction [Staurosporine results in increased activity of CASP3 protein] (PMID 14642398)

Effects on cell and tissue processes:
- Allopurinol inhibits the reaction [Staurosporine results in increased positive regulation of apoptotic DNA fragmentation], in Retinal Neurons, Cells, Cultured (PMID 14642398)
- Allopurinol inhibits the reaction [Staurosporine results in increased positive regulation of reactive oxygen species biosynthetic process], in Retinal Neurons, Cells, Cultured (PMID 14642398)
